Possible Homo sapiens genes, matched automatically to the figure's text: MTOR, TFAM, PINK1, NRF1

Caption: Mitochondrial homeostasis is based on the balanced interplay between biogenesis and mitophagy. On the left, some of the molecular mechanisms of mitochondrial biogenesis are represented. The peroxisome-proliferator-activated receptor γ co-activator-1α (PGC-1α) induces the expression of nuclear respiratory factor 1 (NRF1), which regulates most of the nuclear encoded mitochondrial genes (NEMGs), and transcription factor A (TFAM), which governs mitochondrial DNA (mtDNA). On the right, some aspects of the mitophagy process are represented. Mammalian target of rapamycin (mTOR) signaling negatively regulates the clearance of damaged mitochondria through the pathway dependent upon the PTEN-induced putative kinase 1 (PINK1) and the parkin RBR E3 ubiquitin protein ligase (PARKIN). LC3 promotes autophagosomes formation.
Paper: Targeting Mitochondrial Network Architecture in Down Syndrome and Aging. Nunzia Mollo, et al. Int J Mol Sci. 2020 May;21(9):3134. PMC7247689, Figure 2
Pathway figure: Mitochondrial homeostasis is based on the balanced interplay between biogenesis and mitophagy
